MYO1C: innate immunity interactions
Curated in InnateDB. Organism: Homo sapiens.

SUZ12 interacts with MYO1C (physical association). anti bait coimmunoprecipitation, epithelial cell, prostate gland, PMID 24457600; affinity chromatography technology, PMID 24457600